agk, acylglycerol kinase (Danio rerio)

Lipid-related gene in the LIPID MAPS Proteome Database (LMP011586). Gene ID 334270. UniProt Q7ZW00.

Synonyms: mulk; fi38e09; zgc:55462; wu:fi38e09
Alternate names: acylglycerol kinase, mitochondrial; multi-substrate lipid kinase; multiple substrate lipid kinase
EC Number: 2.7.1.107
Catalytic Activity: ATP + 1,2-diacyl-sn-glycerol = ADP + 1,2- diacyl-sn-glycerol 3-phosphate.
Catalytic Activity: ATP + acylglycerol = ADP + acyl-sn-glycerol 3- phosphate.
Cofactor: Name=Mg(2+); Xref=ChEBI:CHEBI:18420; Evidence={ECO:0000250};
Function: Lipid kinase that can phosphorylate both monoacylglycerol and diacylglycerol to form lysophosphatidic acid (LPA) and phosphatidic acid (PA), respectively. {ECO:0000250}.
Pathway: Lipid metabolism; glycerolipid metabolism.
Similarity: Contains 1 DAGKc domain. {ECO:0000255 PROSITE- ProRule:PRU00783}.
Subcellular Location: Mitochondrion membrane {ECO:0000250}.
KEGG pathways: Glycerolipid metabolism; Metabolic pathways
GO function: acylglycerol kinase activity (IEA); ATP binding (IEA); diacylglycerol kinase activity (IEA); NAD+ kinase activity (IEA)
GO process: glycerolipid metabolic process (IEA); protein kinase C-activating G-protein coupled receptor signaling pathway (IEA)
GO component: membrane (IEA); mitochondrion (IEA)
Domains: ATP-NAD kinase-like domain; Diacylglycerol kinase, catalytic domain